MNXR117762: RXN-12828.c

Reaction: a reduced two electron carrier (MNXM36) + solavetivone (MNXM733475) + O2 (MNXM735438) = Acceptor (MNXM8975) + 15-hydroxysolavetivone (MNXM9705) + H2O (WATER)
Not balanced or not checked.
Compounds:
- a reduced two electron carrier (MNXM36; metacycM:Donor-H2), H4*, charge 0, SMILES [H][*]([H])([H])[H]
- solavetivone (MNXM733475; chebi:9192), C15H22O, charge 0, SMILES C=C(C)[C@@H]1CC[C@@]2(C1)C(C)=CC(=O)C[C@H]2C
- O2 (MNXM735438; chebi:15379), O2, charge 0, SMILES O=O
- Acceptor (MNXM8975; keggC:C00028)
- 15-hydroxysolavetivone (MNXM9705; chebi:85159), C15H22O2, charge 0, SMILES C=C(C)[C@@H]1CC[C@@]2(C1)C(CO)=CC(=O)C[C@H]2C
- H2O (WATER; mnx:WATER), H2O, charge 0, SMILES [H]O[H]
EC numbers: 1.14.-.-; 1.14.99

The same reaction in each source database:
- MetaCyc RXN-12828: solavetivone + a reduced two electron carrier + dioxygen => 15-hydroxysolavetivone + an oxidized electron carrier + H2O
- ModelSEED rxn23195 (RXN-12828.c): O2 + Solavetivone + Donor-H2 = H2O + Acceptor + 15-hydroxysolavetivone
